# 22-Oxodocosanoate <=> Docosanedioate
KEGG reaction R09459

Equation
22-Oxodocosanoate <=> Docosanedioate

Compounds
  22-Oxodocosanoate (C19624, C22H42O3)
  Docosanedioate (C19625, C22H42O4)

Substrate-product pairs
  22-Oxodocosanoate / Docosanedioate (RC00080)

Pathways
  Cutin, suberine and wax biosynthesis (map00073)

Enzymes
  (EC 1.2.-.-)

Comment
  omega-oxo-fatty acid dehydrogenase
